THBS signalling
Organism: Mus musculus
Source: CellChatDB v2

Ligand -> receptor pairs (+ joins subunits):
Thbs1 -> Itga3+Itgb1 (ecm-receptor; KEGG: mmu04512)
Thbs2 -> Itga3+Itgb1 (ecm-receptor; KEGG: mmu04512)
Thbs3 -> Itga3+Itgb1 (ecm-receptor; KEGG: mmu04512)
Thbs4 -> Itga3+Itgb1 (ecm-receptor; KEGG: mmu04512)
Comp -> Itga3+Itgb1 (ecm-receptor; KEGG: mmu04512)
Thbs1 -> Itgav+Itgb3 (ecm-receptor; KEGG: mmu04512)
Thbs2 -> Itgav+Itgb3 (ecm-receptor; KEGG: mmu04512)
Thbs3 -> Itgav+Itgb3 (ecm-receptor; KEGG: mmu04512)
Thbs4 -> Itgav+Itgb3 (ecm-receptor; KEGG: mmu04512)
Comp -> Itgav+Itgb3 (ecm-receptor; KEGG: mmu04512)
Thbs1 -> Sdc1 (ecm-receptor; KEGG: mmu04512)
Thbs2 -> Sdc1 (ecm-receptor; KEGG: mmu04512)
Thbs3 -> Sdc1 (ecm-receptor; KEGG: mmu04512)
Thbs4 -> Sdc1 (ecm-receptor; KEGG: mmu04512)
Comp -> Sdc1 (ecm-receptor; KEGG: mmu04512)
Thbs1 -> Sdc4 (ecm-receptor; KEGG: mmu04512)
Thbs2 -> Sdc4 (ecm-receptor; KEGG: mmu04512)
Thbs3 -> Sdc4 (ecm-receptor; KEGG: mmu04512)
Thbs4 -> Sdc4 (ecm-receptor; KEGG: mmu04512)
Comp -> Sdc4 (ecm-receptor; KEGG: mmu04512)
Thbs1 -> Cd36 (ecm-receptor; KEGG: mmu04512)
Thbs2 -> Cd36 (ecm-receptor; KEGG: mmu04512)
Thbs3 -> Cd36 (ecm-receptor; KEGG: mmu04512)
Thbs4 -> Cd36 (ecm-receptor; KEGG: mmu04512)
Comp -> Cd36 (ecm-receptor; KEGG: mmu04512)
Thbs1 -> Cd47 (ecm-receptor; KEGG: mmu04512)
Thbs2 -> Cd47 (ecm-receptor; KEGG: mmu04512)
Thbs3 -> Cd47 (ecm-receptor; KEGG: mmu04512)
Thbs4 -> Cd47 (ecm-receptor; KEGG: mmu04512)
Comp -> Cd47 (ecm-receptor; KEGG: mmu04512)

Ligand-side genes: Comp (Cartilage oligomeric matrix protein); Thbs1 (Thrombospondin-1); Thbs2 (Thrombospondin-2); Thbs3 (Thrombospondin-3); Thbs4 (Thrombospondin-4)
Receptor genes: Cd36 (Platelet glycoprotein 4); Cd47 (Leukocyte surface antigen CD47); Itga3 (Integrin alpha-3); Itgav (Integrin alpha-V); Itgb1 (Integrin beta-1); Itgb3 (Integrin beta-3); Sdc1 (Syndecan-1); Sdc4 (Syndecan-4)